One carbon enzyme systems Serine hydroxymethyltransferase (SHMT) and Glycine cleavage complex (GCV)

Organism: Babesia bovis T2Bo
Source: Library of Apicomplexan Metabolic Pathways (LAMP)

Enzymes:
- Glycine dehydrogenase (P-protein); EC Number: 1.4.4.2; Gene id: Missing in annotation
- Dihydrolipoamide dehydrogenase; EC Number: 1.8.1.4; Gene id: BBOV_IV007190
- Serine hydroxymethyltransferase; EC Number: 2.1.2.1; Gene id: BBOV_IV005840
- Aminomethyltransferase (T-protein); EC Number: 2.1.2.10; Gene id: BBOV_I001650
- Aminomethyltransferase (T-protein); EC Number: 2.1.2.10; Gene id: BBOV_I003630
- H-protein-lipoyllysine (H-protein); EC Number: none; Gene id: BBOV_III004320

Serine hydroxymethyltransferase (SHMT) is the enzyme which catalyses the conversion of serine to glycine and vice versa. This enzyme provides the capability of de novo glycine biosynthesis. This capability is present in all apicomplexans including Plasmodium Toxoplasma, Cryptosporidium and Theileria species [1]. In addition, it is important to folate metabolism as this glycine biosynthesis also leads to synthesis of 5,10-methylene-tetrahydrofolate, an essential substrate of thymidylate synthase enzyme (catalyses generation of thymidine nucleotides). The characterisation, expression and kinetic studies with P. falciparum SHMT demonstrates that it is a regulatory step of thymidylate cycle and serves a good drug target [2]. Glycine cleavage system is a system of four proteins and they are P-protein, T-protein, L-protein and H-protein. When glycine is in excess, the first three proteins catalyse three enzymatic steps and H-protein acts as an aminomethyl-group carrier. This set of reactions generates carbon dioxide, ammonia and 5,10-methylene-THF utilising glycine and tetrahydrofolate as substrates. In addition, glycine cleavage systsm transfers electrons to NAD+ generating NADH. In plants, glycine cleavage system is coupled to SHMT [3]. P. falciparum has two isoforms of SHMT, one localised primarily to cytosol and other to mitochondrion [4]. Piroplasma species have one isoform of SHMT as in T. gondii. As Plasmodium is auxotrophic to serine [1], it may catalyse serine biosynthesis when glycine is in excess (from haemoglobin digestion) and SHMT may be coupled to glycine cleavage system (MPMP SHMT and GCV pathway). This might also be true for Piroplasma species as they are auxotrophic to serine.
